PCDH15 (protocadherin-related 15)
Signalling relations curated in SPIKE. Organism: Homo sapiens.

Upstream: MYO7A activates (+) PCDH15 by physical interaction [Senften 2006, PMID 16481439]
Downstream: PCDH15 activates (+) MYO7A by physical interaction [Senften 2006, PMID 16481439]
Interacts with: MYO7A [PMID 16481439]; USH1C [PMID 15590703]